Text mining of the figure suggests these Homo sapiens genes: IGF1, PTEN, FOXO3, ATG12, ATG5, SIRT1, HDAC1, HDAC2, ULK1

Caption: A general overview of the signaling molecules involved in the regulation of autophagy in skeletal muscles. Autophagy is a multi-step process that involves distinct phases during which part of the cytoplasm intracellular organelles are sequestered within characteristic double-membraned autophagic vacuoles (autophagosomes) that fuse with lysosomes and become autophagolysosomes. There, defective intracellular organelles and proteins are digested by a battery of lysosomal hydrolases. LC3 and the Vps34-Beclin1 complex are required, among many other proteins, for autophagosome formation. In skeletal muscles, ROS production influences different cell signaling pathways, including selective mitochondrial autophagy (mitophagy). Damaged mitochondria removal is particularly needed during exercise when the oxidative metabolism and the turnover of mitochondria increase. Moreover, ROS are mainly produced by mitochondria. The activation of the pivotal autophagy protein LC3 is mediated by the redox-sensitive Atg4 protease, which cleaves LC3. Growth factors such as IGF induce the PI3K/Akt signaling, which activates mTORC1 and mTORC2. mTORC1 (known to activate protein synthesis) also inhibits autophagy, as it inhibits the formation of the Atg1 (in humans ULK1) complex. ULK1 is a serine/threonine kinase that forms a complex with different regulatory proteins such as Atg13 and Atg17. Atg13 hyper-phosphorylation inhibits its association with Atg1, while the Atg1–Atg13 interaction enables the generation of autophagosomes. mTORC2 phosphorylates and inhibits FoxO transcription factors, thus inhibiting autophagy. Indeed, dephosphorylated FoxOs migrate into the nucleus and activate the transcription of genes that control muscle mass. FoxOs activate both ubiquitin-proteasome genes (atrogin-1 and MuRF-1) and autophagy-lysosome genes such as Beclin1, LC3, Atg4, Atg12, Atg16, and Atg5. PTEN inhibits the PI3K/Akt signaling pathway, and, therefore, it enables autophagy. Exercise, mitochondrial dysfunctions, starvation, and oxidative stress increase the intracellular AMP/ATP ratio, thus activating the energy stress sensor AMPK, which, in turn, promotes autophagy by inhibiting mTORC1 through the phosphorylation of TSC2. The TSC complex, consisting of TSC1 and TSC2 proteins, regulates the activity of the mTORC via Rheb, a small GTPase. In addition, AMPK induces autophagy by triggering ULK1 phosphorylation. By integrating signals from upstream sensors such as mTOR and AMPK, the ULK1 complex plays a central role in autophagy. AMPK activates FoxO transcription factors and leads to the expression of LC3 and Beclin1. Through a mechanism not yet known, p38 MAPK also seems to induce autophagy. In addition, SIRT1 can deacetylate Atg5, Atg7, and LC3, thus inducing autophagy; nuclear SIRT1 might induce the expression of autophagy genes through the activation of FoxOs. HDAC1 and 2 regulate muscle autophagy by controlling the expression of autophagy genes. During exercise, PGC-1α induction is mediated, among other things, by AMPK and p38 MAPK. Exercise up-regulates SIRT1 that removes acetyl groups from PGC-1α, enabling its translocation to the nucleus. PGC-1α induction has been associated with increased autophagy, although this hypothesis needs further investigation. IGF, insulin growth factor; LC3, microtubule-associated protein 1-light chain 3; mTOR, mammalian target of rapamycin; mTORC, mTOR complex; MuRF-1, muscle ring finger protein 1; PI3K, phosphoinositide 3-kinase; PTEN, phosphatase and tensin homologue; TSC, tuberosus sclerosis complex; ULK1, unc-51-like kinase1; Vps34, vacuolar protein sorting 34. To see this illustration in color, the reader is referred to the web version of this article at www.liebertpub.com/ars
Paper: Exercise-Induced Skeletal Muscle Remodeling and Metabolic Adaptation: Redox Signaling and Role of Autophagy. Elisabetta Ferraro, et al. Antioxid Redox Signal. 2014 Jul 1;21(1):154-176. PMC4048572, F8
Pathway figure: Exercise-Induced Skeletal Muscle Remodeling and Metabolic Adaptation: Redox Signaling and Role of Autophagy
